Category: A variety of fetal tissues
Organism: Homo sapiens
Source: UniProt tissue, tissue

Members (2):
- CPXCR1, RHOBTB1